UDP-N-acetyl-D-glucosamine + Paragloboside <=> UDP + nLc5Cer
KEGG reaction R05975

Equation
UDP-N-acetyl-D-glucosamine + Paragloboside <=> UDP + nLc5Cer

Pathways
* Glycosphingolipid biosynthesis - lacto and neolacto series (map00601)
* Metabolic pathways (map01100)

Enzymes
* 2.4.1.164 Transferred to (EC 2.4.1.149)
* Transferred to (EC 2.4.1.163)

Orthologs
* N-acetyllactosaminide beta-1,3-N-acetylglucosaminyltransferase (B3GNT2, K00741): human B3GNT2, B4GAT1
* beta-1,3-N-acetylglucosaminyltransferase 3 (B3GNT3, K07970): human B3GNT3
* beta-1,3-N-acetylglucosaminyltransferase 4 (B3GNT4, K07971): human B3GNT4

Comment
* Same as: R04659
